Mitochondrion matrix
Organism: Homo sapiens
Source: UniProt location, location

Members (204):
ABAT, ABHD11, ACADL, ACADM, ACADS, ACADSB, ACOT11, ACOT9, ACSM1, ACSM3, ACSM5, ACSS1, ACSS3, ADPRS, AK3, AK4, ALDH18A1, ALDH1B1, ALDH2, ALDH4A1, ALKBH7, ARHGAP11B, ATAD3A, ATG4D, AURKAIP1, BCKDHA, BCKDHB, BCKDK, BCL2L1, BDH1, BLOC1S1, C1QBP, C2orf69, CASQ1, CBR4, CHPF, CLPP, CLPX, COASY, CS, DARS2, DBT, DDX28, DGLUCY, DHFR2, DHRS2, DHX30, DLAT, DLD, DLST
DNAJA3, EARS2, ECHS1, ECI1, ELAC2, ERAL1, ETFA, ETFB, ETFBKMT, ETHE1, EXD2, FARS2, FASTK, FASTKD2, FASTKD5, FDX1, FDX2, FLAD1, FOXO3, FPGS, GCDH, GLRX5, GLUD2, GOT2, GRPEL1, GRPEL2, GRSF1, HADH, HAGH, HAX1, HMGCL, HSD17B10, HSD17B8, HSPA9, HSPD1, HSPE1, IARS2, IVD, LACTB2, LARS2, LONP1, LYRM7, MAIP1, MALSU1, MARS2, MCCC1, MCCC2, MDH2, ME2, ME3
METTL15, METTL17, METTL4, MIEF1, MIPEP, MLYCD, MMUT, MPG, MRM1, MRPL12, MRPS15, MTERF2, MTNAP1, MTRES1, MYG1, NAGS, NARS2, NDUFA10, NDUFA9, NDUFAF1, NGB, NIPSNAP1, NIPSNAP2, NME4, NSUN3, NUDT1, OAT, OGDHL, OTC, PABPC5, PARS2, PC, PCCA, PCCB, PDE12, PDE2A, PDHA1, PDHA2, PDHB, PDHX, PDK1, PDK2, PDK3, PDK4, PDPR, PGK1, PITRM1, PMPCA, PMPCB, PNPT1
POLDIP2, POLG, POLG2, PPIF, PPM1K, PPTC7, PRIMPOL, PRODH, PTCD1, PYROXD2, RAD51, REXO2, RPUSD3, RPUSD4, RTN4IP1, SARDH, SARS2, SDHAF1, SDHAF2, SDHAF3, SDHAF4, SHC1, SHMT2, SIRT3, SIRT4, SIRT5, SOD2, SPATA18, SSBP1, STYXL1, SUPV3L1, TARS2, TBRG4, TEFM, TFAM, THEM5, TIMM44, TMLHE, TOP3A, TP53, TRAP1, TRMT10C, TRMT2B, TRMT5, TRMT61B, TRUB2, TST, TTC5, TWNK, TYMS
UQCC2, WARS2, YARS2, YWHAG